# neuropeptide F receptor
KEGG ortholog K04209
Symbol: NPFR

Functional classification
  KEGG Orthology (KO) > Brite Hierarchies > Protein families: signaling and cellular processes > G protein-coupled receptors
  G protein-coupled receptors > Rhodopsin family > Peptide > Neuropeptide Y

Genes in model organisms
  Drosophila melanogaster (fruit fly): NPFR, sNPF-R
  Caenorhabditis elegans (nematode): npr-4, npr-11, npr-10, npr-6, npr-2

Cross-references
  GO: 0042263 0036400

References
  Garczynski SF et al. Characterization of a functional neuropeptide F receptor from Drosophila melanogaster. Peptides 23:773-80 (2002) doi:10.1016/S0196-9781(01)00647-7
